Relations of Homo sapiens NOMO3 in Comparative Toxicogenomics Database, through Pathway Commons

NOMO3 is affected by 17beta-estradiol [PMID 31614463]; 4,4'-sulfonyldiphenol [PMID 34186270]; Selenium [PMID 19244175]; avobenzone [PMID 31016361]; bis(2-ethylhexyl) phthalate [PMID 28412506]; bisphenol A [PMID 34186270]; caffeine [PMID 35688186]; cisplatin [PMID 27594783]; clozapine [PMID 34122009]; ivermectin [PMID 32959892]; testosterone [PMID 33359661].